A drug

Properties:
  Formula: C15H23N7O5
  Exact mass: 381.1761
  Mol weight: 381.387

Efficacy:
  Antifungal

This drug is Sinefungin (USAN/INN).
KEGG drug D05846

Cross-references:
  CAS: 58944-73-3
  PubChem: 47207507
  ChEBI: 45453
  PDB-CCD: SFG[PDBj]
  LigandBox: D05846
  NIKKAJI: J275.624B
